Reaction: NADH + H(+) + 3-amino-2,3-dideoxy-scyllo-inosose = 2-deoxy-scyllo-inosamine + NAD(+)
Mass and charge balanced.

The same reaction in each source database:
- KEGG: 2-Deoxy-scyllo-inosamine + NAD+ <=> 3-Amino-2,3-dideoxy-scyllo-inosose + NADH + H+
- Rhea: 2-deoxy-scyllo-inosamine + NAD(+) = 3-amino-2,3-dideoxy-scyllo-inosose + NADH + H(+)
- ModelSEED: NAD + 2-Deoxy-scyllo-inosamine = NADH + H+ + 2-Deoxy-3-keto-scyllo-inosamine

Names: 2-deoxy-scyllo-inosamine:NAD+ oxidoreductase; 2-deoxy-scyllo-inosamine dehydrogenase; R08892
EC numbers: 1.1.1.-; 1.1.1.329 (2-deoxy-scyllo-inosamine dehydrogenase)
Source identifiers: KEGG R08892, Rhea 33883, ModelSEED rxn15846
MetaNetX MNXR112383
